MNXR118967: reaction in the MetaNetX namespace

Reaction: 9 malonyl-CoA (MNXM1106093) + propanoyl-CoA (MNXM1364266) + 9 H(+) (MNXM1) + a holo acp domain within a [polyketide synthase] (MNXM3339) = 9 CO2 (MNXM13) + 10 CoA (MNXM727276) + 3,5,7,9,11,13,15,17,19-nonaoxohenicosanoyl-[acp] (MNXM733107)
Mass and charge balanced.
EC numbers: 2.3.1

The same reaction in each source database:
- MetaCyc RXN-14846: propanoyl-CoA + 9 malonyl-CoA + a holo acp domain within a [polyketide synthase] + 9 H+ => 3,5,7,9,11,13,15,17,19-nonaoxohenicosanoyl-[acp] + 9 CO2 + 10 coenzyme A
- ModelSEED rxn45346: 9 H+ + 9 Malonyl-CoA + Propionyl-CoA + Polyketide-ACP-Proteins = 10 CoA + 9 CO2 + 3,5,7,9,11,13,15,17,19-nonaoxohenicosanoyl-[acp]
